Mycophenolic Acid
Macaca mulatta, Comparative Toxicogenomics Database, MeSH D009173

Effects on cell and tissue processes:
- Mycophenolic Acid analog results in decreased viral life cycle, in Kidney, Cell Line (PMID 30918074)
- Mycophenolic Acid results in decreased viral life cycle, in Kidney, Cell Line (PMID 30918074)
